Therapies for immune-related adverse events associated with immune checkpoint inhibition: from monoclonal antibodies to kinase inhibition
Potential therapies for immune-related adverse events associated with immune checkpoint inhibition: from monoclonal antibodies to kinase inhibition. Meagan-Helen Henderson Berg, et al. J Immunother Cancer. 2022;10(1):e003551. PMC8796266, F1

Simplified (A) JAK–STAT pathway, (B) MNK1/2-eIF4E pathway, and BTK signaling in (C) myeloid cells and in (D) B cells. (A) Inflammatory cytokines implicated in irAEs such IL-6, IL-12, IL-23, and interferon signal via JAK–STAT. JAKs phosphorylate tyrosine residues on their cytokine receptors, leading to recruitment and phosphorylation of STATs. Phosphorylated STATs dimerize and translocate to the nucleus, where they promote the transcription of genes encoding proteins with functions in proliferation and inflammation. The JAK–STAT pathway is implicated in the production of cytokines and chemokines involved in toxicities of immune checkpoint inhibitors, including IL-10, IL-17 (by regulatory T cells), CXCL9, CXCL10, CXCL11, and CCL26. (B) MNK1/2 are activated downstream of p38 and ERK MAPK pathways. Type I and type II interferons, which have been implicated in checkpoint inhibitor adverse events, can also activate MNK1/2. PI3K/Akt/mTOR signaling leads to hyperphosphorylation of 4E-BP; eIF4E is released and binds to eIF4G. MNK1/2 bind to eIF4G and phosphorylate eIF4E on serine 209. This increases translation of a subset of mRNAs that promote proliferation, invasion/metastasis, immune escape, and inflammation, including production of cytokines involved in irAEs such as IL-1β, IL-6, and IL-17. (C) In myeloid cells, binding of immune complexes activates FcγRIII signaling. (D) In B cells, antigen binding activates BCR signaling. Lyn and Syk tyrosine kinases phosphorylate BTK, which in turn activates PLCγ leading to generation of DAG and IP3. DAG subsequently activates protein kinase C and causes translocation of transcription factors to the nucleus. Of the cytokines implicated in the pathogenesis of irAEs, BTK is involved in the production of IL-1β and IL-10 by both macrophages and B cells; IL-6, CXCL9, and CXCL13 by macrophages; IL-17 by B cells; and IL-2 by mast cells. BTK, Bruton’s tyrosine kinase; DAG, diacylglycerol; eIF4E, eukaryotic translation initiation factor 4E; G-CSF, granulocyte colony-stimulating factor; GM-CSF, granulocyte-macrophage colony-stimulating factor; IL, interleukin; IP3, inositol-1,4,5-trisphosphate; irAE, immune-related adverse event; JAK, janus kinase; mTOR, mammalian target of rapamycin; PI3K, phosphatidylinositol-3-kinase; PLCγ, phospholipase Cγ; STAT, signal transducer and activator of transcription; 4E-BP, eIF4E-binding protein.

Text mining of the figure suggests these Homo sapiens genes: LYN, BTK, CXCL10, CXCL9, CXCL11, CCL26, CXCL13, EIF4E, BCR, MTOR
Text mining of the figure suggests these Mus musculus genes: Lyn, Btk, Cxcl10, Cxcl9, Cxcl11, Ccl26, Cxcl13, Eif4e, Bcr, Mtor, ras, te
